Organism: Escherichia coli O139:H28 (strain E24377A / ETEC)

Member: Glycogen debranching enzyme, gene glgX (EcE24377A_3910), UniProt A7ZSW4, EC 3.2.1.196
  Hydrolysis of (1->6)-alpha-D-glucosidic linkages to branches with degrees of polymerization of three or four glucose residues in limit dextrin.
  Evidence for the pathway: by sequence model

Pathway: glycogen degradation (glycan degradation) in Escherichia coli O139:H28 (strain E24377A / ETEC).
